One subsystem of Recon3D, a genome-scale metabolic model of Homo sapiens, version 3.01: 1972 reactions and 40 genes (part 1 of 5).

reaction | equation | compartment | EC | gene rule | PMID
Protein Degradation | 304 H2O + Albumin + 304 ATP → 304 Orthophosphate + 63 L-Alanine + 62 L-Glutamate + 13 Glycine + 24 L-Proline + 9 L-Isoleucine + 304 ADP + 29 L-Threonine + 27 L-Arginine + 17 L-Asparagine + 36 L-Aspartate + 35 L-Cysteine + 20 L-Glutamine + 16 L-Histidine + 64 L-Leucine + 60 L-Lysine + 7 L-Methionine + 35 L-Phenylalanine + 28 L-Serine + 2 L-Tryptophan + 19 L-Tyrosine + 43 L-Valine | lysosome | - | - | 17466261
Protein Degradation | 211 H2O + Antichymotrypsin + 211 ATP → 211 Orthophosphate + 34 L-Alanine + 29 L-Glutamate + 16 Glycine + 16 L-Proline + 20 L-Isoleucine + 211 ADP + 29 L-Threonine + 16 L-Arginine + 19 L-Asparagine + 25 L-Aspartate + 3 L-Cysteine + 17 L-Glutamine + 9 L-Histidine + 59 L-Leucine + 26 L-Lysine + 14 L-Methionine + 25 L-Phenylalanine + 30 L-Serine + 3 L-Tryptophan + 9 L-Tyrosine + 24 L-Valine | lysosome | - | - | 17466261
Protein Degradation | 209 H2O + Antitrypsin + 209 ATP → 209 Orthophosphate + 26 L-Alanine + 32 L-Glutamate + 24 Glycine + 19 L-Proline + 20 L-Isoleucine + 209 ADP + 30 L-Threonine + 7 L-Arginine + 19 L-Asparagine + 24 L-Aspartate + 3 L-Cysteine + 18 L-Glutamine + 13 L-Histidine + 51 L-Leucine + 34 L-Lysine + 10 L-Methionine + 27 L-Phenylalanine + 25 L-Serine + 3 L-Tryptophan + 6 L-Tyrosine + 27 L-Valine | lysosome | - | - | 17466261
Protein Degradation | 1337 H2O + 1337 ATP + Fibrinogen → 1337 Orthophosphate + 134 L-Alanine + 186 L-Glutamate + 262 Glycine + 114 L-Proline + 104 L-Isoleucine + 1337 ADP + 182 L-Threonine + 134 L-Arginine + 138 L-Asparagine + 176 L-Aspartate + 48 L-Cysteine + 110 L-Glutamine + 62 L-Histidine + 166 L-Leucine + 154 L-Lysine + 48 L-Methionine + 98 L-Phenylalanine + 278 L-Serine + 60 L-Tryptophan + 98 L-Tyrosine + 122 L-Valine | lysosome | - | - | 17466261
Protein Degradation | 203 H2O + 203 ATP + Haptoglobin → 203 Orthophosphate + 30 L-Alanine + 25 L-Glutamate + 31 Glycine + 21 L-Proline + 18 L-Isoleucine + 203 ADP + 22 L-Threonine + 9 L-Arginine + 21 L-Asparagine + 25 L-Aspartate + 12 L-Cysteine + 17 L-Glutamine + 13 L-Histidine + 31 L-Leucine + 35 L-Lysine + 5 L-Methionine + 8 L-Phenylalanine + 18 L-Serine + 8 L-Tryptophan + 21 L-Tyrosine + 36 L-Valine | lysosome | - | - | 17466261
Protein Degradation | 405 H2O + 405 ATP + Plasminogen → 405 Orthophosphate + 37 L-Alanine + 56 L-Glutamate + 62 Glycine + 69 L-Proline + 22 L-Isoleucine + 405 ADP + 61 L-Threonine + 42 L-Arginine + 40 L-Asparagine + 36 L-Aspartate + 48 L-Cysteine + 31 L-Glutamine + 24 L-Histidine + 48 L-Leucine + 49 L-Lysine + 11 L-Methionine + 21 L-Phenylalanine + 56 L-Serine + 19 L-Tryptophan + 30 L-Tyrosine + 48 L-Valine | lysosome | - | - | 17466261
Protein Degradation | 311 H2O + 311 ATP + Prothrombin → 311 Orthophosphate + 42 L-Alanine + 51 L-Glutamate + 49 Glycine + 33 L-Proline + 22 L-Isoleucine + 311 ADP + 36 L-Threonine + 44 L-Arginine + 25 L-Asparagine + 35 L-Aspartate + 26 L-Cysteine + 26 L-Glutamine + 13 L-Histidine + 51 L-Leucine + 29 L-Lysine + 9 L-Methionine + 21 L-Phenylalanine + 38 L-Serine + 14 L-Tryptophan + 21 L-Tyrosine + 37 L-Valine | lysosome | - | - | 17466261
Protein Degradation | 349 H2O + 349 ATP + Apotransferin → 349 Orthophosphate + 61 L-Alanine + 42 L-Glutamate + 52 Glycine + 32 L-Proline + 15 L-Isoleucine + 349 ADP + 30 L-Threonine + 27 L-Arginine + 34 L-Asparagine + 45 L-Aspartate + 40 L-Cysteine + 17 L-Glutamine + 19 L-Histidine + 65 L-Leucine + 58 L-Lysine + 10 L-Methionine + 28 L-Phenylalanine + 41 L-Serine + 8 L-Tryptophan + 26 L-Tyrosine + 48 L-Valine | lysosome | - | - | 17466261
Transport of Myo-Inositol 1-Phosphate, Proton Symport | H+ [extracellular space] + 1D-Myo-Inositol 1-Phosphate [extracellular space] ⇌ H+ [cytosol] + 1D-Myo-Inositol 1-Phosphate [cytosol] | several | - | - | 8145081
Demand for ATP, Cytosolic | H2O + ATP → H+ + ADP + Orthophosphate | cytosol | - | - | -
Alkaline Ceramidase 1 (Acer1) Or Alkaline Ceramidase 3 (Acer3) | H2O + Dihydroceramide → Sphinganine + R Total | endoplasmic reticulum | - | ACER1 or ACER3 | -
Alkaline Ceramidase 2 (Acer2) Or Alkaline Ceramidase 3 (Acer3) | H2O + N-Acylsphingosine → R Total + Sphingosine | Golgi apparatus | - | ACER2 or ACER3 | -
Acylglycerol Lipase | H2O + 1-Acylglycerol-VLDL-Pool → Glycerol + Fatty-Acid-Ld-Tg1-Pool | cytosol | 3.1.1.23 | MGLL or ABHD12 or ABHD6 | -
HMR_0685 | Fatty-Acid-Ld-Tg1-Pool → 0.0001 Adrenic Acid + 0.0024 Arachidonate + 0.0001 Arachidic Acid + 0.0017 Docosapentaenoic Acid + 0.0005 Cervonic Acid, C22:6 N-3 + 0.0001 (4Z,7Z,10Z,13Z,16Z)-Docosa-4,7,10,13,16-Pentaenoic Acid + 0.0013 Dihomo-Gamma-Linolenate + 0.0001 Omega-3-Arachidonic Acid + 0.0001 (9E)-Octadecenoic Acid + 0.0001 Dodecanoic Acid + 0.0096 Tetradecanoic Acid + 0.0001 9E-Tetradecenoic Acid (N-C14:1) + 0.64 Hexadecanoate (N-C16:0) + 0.0286 Hexadecenoate (N-C16:1) + 0.082 Octadecanoate (N-C18:0) + 0.122 Octadecenoate (N-C18:1) + 0.0741 Linoleate + 0.0001 Linoelaidic Acid (All Trans C18:2) + 0.0001 Pentadecanoic Acid + 0.0001 Margaric Acid + 0.0208 Vaccenic Acid + 0.0048 Gamma-Linolenate + 0.0037 Alpha-Linolenate + 0.0028 Stearidonic Acid C18:4, N-3 + 0.0013 Timnodonic Acid C20:5, N-3 + 0.0001 Lignocerate + 0.0001 Nervonic Acid + 0.0001 9Z,12Z,15Z,18Z-Tetracosatetraenoic Acid + 0.0001 6Z,9Z,12Z,15Z,18Z-Tetracosapentaenoic Acid + 0.0001 9Z,12Z,15Z,18Z,21Z-Tetracosapentaenoic Acid + 0.0001 6Z,9Z,12Z,15Z,18Z,21Z-Tetracosahexaenoic Acid + 0.0001 Cerotic Acid + 0.0001 Docosanoic Acid + 0.0001 11-Cis-Eicosenoate + 0.0001 13-Docosenoate + 0.0001 Tridecanoic Acid + 0.0001 7Z-Tetradecenoic Acid + 0.0001 5Z-Tetradecenoic Acid + 0.0001 7Z-Hexadecenoic Acid + 0.0001 10Z-Heptadecenoic Acid + 0.0001 9Z-Heptadecenoic Acid + 0.0001 13Z-Octadecenoic Acid + 0.0001 7Z-Octadecenoic Acid + 0.0001 Nonadecanoic Acid + 0.0001 13Z-Eicosenoic Acid + 0.0001 9Z-Eicosenoic Acid + 0.0001 8Z,11Z-Eicosadienoic Acid + 0.0001 5Z,8Z,11Z-Eicosatrienoic Acid + 0.0001 Heneicosanoic Acid + 0.0001 11Z-Docosenoic Acid + 0.0001 Tricosanoic Acid + 0.0001 17Z-Hexacosenoic Acid + 0.0001 11Z,14Z,17Z-Eicosatrienoic Acid + 0.0001 13Z,16Z,19Z-Docosatrienoic Acid + 0.0001 10Z,13Z,16Z,19Z-Docosatetraenoic Acid + 0.0001 12Z,15Z,18Z,21Z-Tetracosatetraenoic Acid + 0.0001 11Z,14Z-Eicosadienoic Acid + 0.0001 13Z,16Z-Docosadienoic Acid + 0.0001 10Z,13Z,16Z-Docosatriynoic Acid | cytosol | 3.1.3.4 | - | 16137923
HMR_0688 | Fatty-Acid-Ld-Pc-Pool ⇌ 0.0011 Adrenic Acid + 0.0709 Arachidonate + 0.0005 Arachidic Acid + 0.0056 Docosapentaenoic Acid + 0.0252 Cervonic Acid, C22:6 N-3 + 0.0039 (4Z,7Z,10Z,13Z,16Z)-Docosa-4,7,10,13,16-Pentaenoic Acid + 0.0228 Dihomo-Gamma-Linolenate + 0.0178 Omega-3-Arachidonic Acid + 0.0005 (9E)-Octadecenoic Acid + 0.0005 Dodecanoic Acid + 0.0054 Tetradecanoic Acid + 0.0005 9E-Tetradecenoic Acid (N-C14:1) + 0.2781 Hexadecanoate (N-C16:0) + 0.0105 Hexadecenoate (N-C16:1) + 0.1271 Octadecanoate (N-C18:0) + 0.1143 Octadecenoate (N-C18:1) + 0.2479 Linoleate + 0.0005 Linoelaidic Acid (All Trans C18:2) + 0.0005 Pentadecanoic Acid + 0.0005 Margaric Acid + 0.0271 Vaccenic Acid + 0.0036 Gamma-Linolenate + 0.0047 Alpha-Linolenate + 0.0026 Stearidonic Acid C18:4, N-3 + 0.0109 Timnodonic Acid C20:5, N-3 + 0.0005 Lignocerate + 0.0005 Nervonic Acid + 0.0005 9Z,12Z,15Z,18Z-Tetracosatetraenoic Acid + 0.0005 6Z,9Z,12Z,15Z,18Z-Tetracosapentaenoic Acid + 0.0005 9Z,12Z,15Z,18Z,21Z-Tetracosapentaenoic Acid + 0.0005 6Z,9Z,12Z,15Z,18Z,21Z-Tetracosahexaenoic Acid + 0.0005 Cerotic Acid + 0.0005 Docosanoic Acid + 0.0005 11-Cis-Eicosenoate + 0.0005 13-Docosenoate + 0.0005 Tridecanoic Acid + 0.0005 7Z-Tetradecenoic Acid + 0.0005 5Z-Tetradecenoic Acid + 0.0005 7Z-Hexadecenoic Acid + 0.0005 10Z-Heptadecenoic Acid + 0.0005 9Z-Heptadecenoic Acid + 0.0005 13Z-Octadecenoic Acid + 0.0005 7Z-Octadecenoic Acid + 0.0005 Nonadecanoic Acid + 0.0005 13Z-Eicosenoic Acid + 0.0005 9Z-Eicosenoic Acid + 0.0005 8Z,11Z-Eicosadienoic Acid + 0.0005 5Z,8Z,11Z-Eicosatrienoic Acid + 0.0005 Heneicosanoic Acid + 0.0005 11Z-Docosenoic Acid + 0.0005 Tricosanoic Acid + 0.0005 17Z-Hexacosenoic Acid + 0.0005 11Z,14Z,17Z-Eicosatrienoic Acid + 0.0005 13Z,16Z,19Z-Docosatrienoic Acid + 0.0005 10Z,13Z,16Z,19Z-Docosatetraenoic Acid + 0.0005 12Z,15Z,18Z,21Z-Tetracosatetraenoic Acid + 0.0005 11Z,14Z-Eicosadienoic Acid + 0.0005 13Z,16Z-Docosadienoic Acid + 0.0005 10Z,13Z,16Z-Docosatriynoic Acid | cytosol | 3.1.6.8 | - | 16137923
HMR_0692 | Fatty-Acid-Ld-Sm-Pool ⇌ 0.002 Adrenic Acid + 0.0136 Arachidonate + 0.002 Arachidic Acid + 0.002 Docosapentaenoic Acid + 0.003 Cervonic Acid, C22:6 N-3 + 0.002 (4Z,7Z,10Z,13Z,16Z)-Docosa-4,7,10,13,16-Pentaenoic Acid + 0.002 Dihomo-Gamma-Linolenate + 0.002 Omega-3-Arachidonic Acid + 0.002 (9E)-Octadecenoic Acid + 0.002 Dodecanoic Acid + 0.011 Tetradecanoic Acid + 0.002 9E-Tetradecenoic Acid (N-C14:1) + 0.557 Hexadecanoate (N-C16:0) + 0.0358 Hexadecenoate (N-C16:1) + 0.138 Octadecanoate (N-C18:0) + 0.061 Octadecenoate (N-C18:1) + 0.025 Linoleate + 0.002 Linoelaidic Acid (All Trans C18:2) + 0.002 Pentadecanoic Acid + 0.002 Margaric Acid + 0.0453 Vaccenic Acid + 0.002 Gamma-Linolenate + 0.0075 Alpha-Linolenate + 0.002 Stearidonic Acid C18:4, N-3 + 0.0068 Timnodonic Acid C20:5, N-3 + 0.002 Lignocerate + 0.002 Nervonic Acid + 0.002 9Z,12Z,15Z,18Z-Tetracosatetraenoic Acid + 0.002 6Z,9Z,12Z,15Z,18Z-Tetracosapentaenoic Acid + 0.002 9Z,12Z,15Z,18Z,21Z-Tetracosapentaenoic Acid + 0.002 6Z,9Z,12Z,15Z,18Z,21Z-Tetracosahexaenoic Acid + 0.002 Cerotic Acid + 0.002 Docosanoic Acid + 0.002 11-Cis-Eicosenoate + 0.002 13-Docosenoate + 0.002 Tridecanoic Acid + 0.002 7Z-Tetradecenoic Acid + 0.002 5Z-Tetradecenoic Acid + 0.002 7Z-Hexadecenoic Acid + 0.002 10Z-Heptadecenoic Acid + 0.002 9Z-Heptadecenoic Acid + 0.002 13Z-Octadecenoic Acid + 0.002 7Z-Octadecenoic Acid + 0.002 Nonadecanoic Acid + 0.002 13Z-Eicosenoic Acid + 0.002 9Z-Eicosenoic Acid + 0.002 8Z,11Z-Eicosadienoic Acid + 0.002 5Z,8Z,11Z-Eicosatrienoic Acid + 0.002 Heneicosanoic Acid + 0.002 11Z-Docosenoic Acid + 0.002 Tricosanoic Acid + 0.002 17Z-Hexacosenoic Acid + 0.002 11Z,14Z,17Z-Eicosatrienoic Acid + 0.002 13Z,16Z,19Z-Docosatrienoic Acid + 0.002 10Z,13Z,16Z,19Z-Docosatetraenoic Acid + 0.002 12Z,15Z,18Z,21Z-Tetracosatetraenoic Acid + 0.002 11Z,14Z-Eicosadienoic Acid + 0.002 13Z,16Z-Docosadienoic Acid + 0.002 10Z,13Z,16Z-Docosatriynoic Acid | cytosol | 3.1.4.12 | - | 16137923
HMR_0031 | 0.0024 1-Alkyl 2-Acylglycerol 3-Phosphocholine + 0.0008 1-Alkenyl 2-Acylglycerol 3-Phosphoethanolamine Plasmalogen + 0.0016 1-Phosphatidyl-1D-Myo-Inositol + 0.19 Diglyceride + 0.0092 Phosphatidylcholine + 0.0034 Phosphatidylethanolamine + 0.005 Cholesterol + 0.0006 1-Acyl-Sn-Glycero-3-Phosphocholine + 0.0002 Phosphatidylserine + 0.0004 Sphingomyelin + 0.34 Cholesterol Ester + 0.005 Fatty-Acid-Ld-Tg1-Pool + 0.44 Triacylglycerol-Ld-Pool + 0.0014 1-Acyl-Sn-Glycero-3-Phosphoethanolamine → Lipid-Droplet | cytosol | 2.4.1.132 | PLIN3 or FITM1 or PLIN2 or PLIN4 or PLIN1 or BSCL2 or CIDEA or FITM2 | -
HMR_0032 | Lipid-Droplet → 0.0024 1-Alkyl 2-Acylglycerol 3-Phosphocholine + 0.0008 1-Alkenyl 2-Acylglycerol 3-Phosphoethanolamine Plasmalogen + 0.0016 1-Phosphatidyl-1D-Myo-Inositol + 0.19 Diglyceride + 0.0092 Phosphatidylcholine + 0.0034 Phosphatidylethanolamine + 0.005 Cholesterol + 0.0006 1-Acyl-Sn-Glycero-3-Phosphocholine + 0.0002 Phosphatidylserine + 0.0004 Sphingomyelin + 0.34 Cholesterol Ester + 0.005 Fatty-Acid-Ld-Tg1-Pool + 0.44 Triacylglycerol-Ld-Pool + 0.0014 1-Acyl-Sn-Glycero-3-Phosphoethanolamine | cytosol | 2.4.1.257 | PRKACA or PRKACB or PRKACG or FABP4 or PPP1CA or PPP1CC or PPP1CB | -
HMR Biomass Renal Cancer Reaction | 0.16786 L-Glutamate [cytosol] + 0.69277 L-Aspartate [cytosol] + 0.016414 Phosphatidate [cytosol] + 0.11871 L-Alanine [cytosol] + 0.012056 L-Asparagine [cytosol] + 0.0012056 L-Cysteine [cytosol] + 0.19104 L-Glutamine [cytosol] + 0.13911 Glycine [cytosol] + 0.037096 L-Serine [cytosol] + 0.020403 L-Threonine [cytosol] + 0.009274 L-Lysine [cytosol] + 0.0009274 L-Arginine [cytosol] + 0.0018548 L-Methionine [cytosol] + 0.0030972 1-Phosphatidyl-1D-Myo-Inositol [cytosol] + 0.0031466 Diglyceride [cytosol] + 0.017171 Phosphatidylcholine [cytosol] + 0.020051 Phosphatidylethanolamine [cytosol] + 0.0082708 Cholesterol [cytosol] + 0.00057356 Cardiolipin [cytosol] + 0.007581 DNA [nucleus] + 0.028749 L-Histidine [cytosol] + 0.0055644 L-Tyrosine [cytosol] + 0.0037096 L-Isoleucine [cytosol] + 0.011129 L-Leucine [cytosol] + 0.0012642 1-Acyl-Sn-Glycero-3-Phosphocholine [cytosol] + 0.0038601 Monoacylglycerol 2 [cytosol] + 0.0009274 L-Tryptophan [cytosol] + 0.0037096 L-Phenylalanine [cytosol] + 0.017992 L-Proline [cytosol] + 0.005891 Phosphatidylserine [cytosol] + 0.0024143 Sphingomyelin [cytosol] + 0.012056 L-Valine [cytosol] + 0.0065713 Cholesterol Ester [endoplasmic reticulum] + 0.027482 Triacylglycerol-Ld-Pool [cytosol] + 0.0308145 RNA [cytosol] + 0.26551 Glycogen [cytosol] + 0.001 Cofactors And Vitamins [cytosol] → Biomass [cytosol] | several | 2.5.1.18 | - | -
Generic Human Biomass Reaction | 20.6508 H2O [cytosol] + 20.7045 ATP [cytosol] + 0.385872 L-Glutamate [cytosol] + 0.352607 L-Aspartate [cytosol] + 0.036117 GTP [cytosol] + 0.505626 L-Alanine [cytosol] + 0.279425 L-Asparagine [cytosol] + 0.046571 L-Cysteine [cytosol] + 0.325996 L-Glutamine [cytosol] + 0.538891 Glycine [cytosol] + 0.392525 L-Serine [cytosol] + 0.31269 L-Threonine [cytosol] + 0.592114 L-Lysine [cytosol] + 0.35926 L-Arginine [cytosol] + 0.153018 L-Methionine [cytosol] + 0.023315 1-Phosphatidyl-1D-Myo-Inositol [cytosol] + 0.039036 Cytidine-5'-Triphosphate [cytosol] + 0.154463 Phosphatidylcholine [cytosol] + 0.055374 Phosphatidylethanolamine [cytosol] + 0.020401 Cholesterol [cytosol] + 0.002914 Phosphatidylglycerol [cytosol] + 0.011658 Cardiolipin [cytosol] + 0.009898 Deoxyguanosine-5'-Triphosphate [nucleus] + 0.009442 Deoxycytidine-5'-Triphosphate [nucleus] + 0.013183 Deoxyadenosine Triphosphate [nucleus] + 0.053446 Uridine-5'-TrIphosphate [cytosol] + 0.013091 Deoxythymidine-5'-Triphosphate [nucleus] + 0.275194 D-Glucose 6-Phosphate [cytosol] + 0.126406 L-Histidine [cytosol] + 0.159671 L-Tyrosine [cytosol] + 0.286078 L-Isoleucine [cytosol] + 0.545544 L-Leucine [cytosol] + 0.013306 L-Tryptophan [cytosol] + 0.259466 L-Phenylalanine [cytosol] + 0.412484 L-Proline [cytosol] + 0.005829 Phosphatidylserine [cytosol] + 0.017486 Sphingomyelin [cytosol] + 0.352607 L-Valine [cytosol] → 20.6508 H+ [cytosol] + 20.6508 ADP [cytosol] + 20.6508 Orthophosphate [cytosol] | several | - | - | -
Biomass maintenance reaction without replication precursors | 20.6508 H2O + 20.7045 ATP + 0.38587 L-Glutamate + 0.35261 L-Aspartate + 0.036117 GTP + 0.50563 L-Alanine + 0.27942 L-Asparagine + 0.046571 L-Cysteine + 0.326 L-Glutamine + 0.53889 Glycine + 0.39253 L-Serine + 0.31269 L-Threonine + 0.59211 L-Lysine + 0.35926 L-Arginine + 0.15302 L-Methionine + 0.023315 1-Phosphatidyl-1D-Myo-Inositol + 0.039036 Cytidine-5'-Triphosphate + 0.15446 Phosphatidylcholine + 0.055374 Phosphatidylethanolamine + 0.020401 Cholesterol + 0.002914 Phosphatidylglycerol + 0.011658 Cardiolipin + 0.053446 Uridine-5'-TrIphosphate + 0.27519 D-Glucose 6-Phosphate + 0.12641 L-Histidine + 0.15967 L-Tyrosine + 0.28608 L-Isoleucine + 0.54554 L-Leucine + 0.013306 L-Tryptophan + 0.25947 L-Phenylalanine + 0.41248 L-Proline + 0.005829 Phosphatidylserine + 0.017486 Sphingomyelin + 0.35261 L-Valine → 20.6508 H+ + 20.6508 ADP + 20.6508 Orthophosphate | cytosol | - | - | -
Biomass maintenance reaction without replication, transcription, and translation precursors | 20.6508 H2O + 20.7045 ATP + 0.023315 1-Phosphatidyl-1D-Myo-Inositol + 0.15446 Phosphatidylcholine + 0.055374 Phosphatidylethanolamine + 0.020401 Cholesterol + 0.002914 Phosphatidylglycerol + 0.011658 Cardiolipin + 0.27519 D-Glucose 6-Phosphate + 0.005829 Phosphatidylserine + 0.017486 Sphingomyelin → 20.6508 H+ + 20.6508 ADP + 20.6508 Orthophosphate | cytosol | - | - | -
Biomass_Components | L-Glutamate [cytosol] + L-Aspartate [cytosol] + Phosphatidate [cytosol] + L-Alanine [cytosol] + L-Asparagine [cytosol] + L-Cysteine [cytosol] + L-Glutamine [cytosol] + Glycine [cytosol] + L-Serine [cytosol] + L-Threonine [cytosol] + L-Lysine [cytosol] + L-Arginine [cytosol] + L-Methionine [cytosol] + 1-Phosphatidyl-1D-Myo-Inositol [cytosol] + Cholesterol [cytosol] + Cardiolipin [cytosol] + DNA [nucleus] + DNA 5-Methylcytosine [nucleus] + L-Histidine [cytosol] + L-Tyrosine [cytosol] + L-Isoleucine [cytosol] + L-Leucine [cytosol] + L-Tryptophan [cytosol] + L-Phenylalanine [cytosol] + L-Proline [cytosol] + Sphingomyelin [cytosol] + L-Valine [cytosol] + Cholesterol Ester [endoplasmic reticulum] + RNA [cytosol] + Glycogen [cytosol] + Cofactors And Vitamins [cytosol] + Lipid-Droplet [cytosol] → | several | 2.4.1.131 | - | -
HMR_0011 | 0.5 Fatty-Acid-Chylomicron-Pool + 0.5 Fatty-Acid-VLDL-Pool → Fatty-Acid-Uptake-Pool | extracellular space | - | - | -
HMR_0012 | Fatty-Acid-Uptake-Pool → 0.0001 Adrenic Acid + 0.0082 Arachidonate + 0.0001 Arachidic Acid + 0.0001 Docosapentaenoic Acid + 0.0041 Cervonic Acid, C22:6 N-3 + 0.0001 (4Z,7Z,10Z,13Z,16Z)-Docosa-4,7,10,13,16-Pentaenoic Acid + 0.002 Dihomo-Gamma-Linolenate + 0.0001 Omega-3-Arachidonic Acid + 0.0001 (9E)-Octadecenoic Acid + 0.3015 Hexadecanoate (N-C16:0) + 0.0522 Hexadecenoate (N-C16:1) + 0.0001 Cerotic Acid + 0.0001 Margaric Acid + 0.0001 Lignocerate + 0.0001 Linoelaidic Acid (All Trans C18:2) + 0.1535 Linoleate + 0.0092 Alpha-Linolenate + 0.0001 Gamma-Linolenate + 0.0001 Nervonic Acid + 0.046 Octadecanoate (N-C18:0) + 0.3837 Octadecenoate (N-C18:1) + 0.0001 Pentadecanoic Acid + 0.0001 Stearidonic Acid C18:4, N-3 + 0.0001 6Z,9Z,12Z,15Z,18Z,21Z-Tetracosahexaenoic Acid + 0.0001 9Z,12Z,15Z,18Z,21Z-Tetracosapentaenoic Acid + 0.0001 6Z,9Z,12Z,15Z,18Z-Tetracosapentaenoic Acid + 0.0001 9Z,12Z,15Z,18Z-Tetracosatetraenoic Acid + 0.001 Timnodonic Acid C20:5, N-3 + 0.0338 Tetradecanoic Acid + 0.0001 Vaccenic Acid + 0.0001 13-Docosenoate + 0.0001 Docosanoic Acid + 0.0001 11-Cis-Eicosenoate + 0.0001 9E-Tetradecenoic Acid (N-C14:1) + 0.0001 Dodecanoic Acid + 0.0001 10Z-Heptadecenoic Acid + 0.0001 11Z,14Z-Eicosadienoic Acid + 0.0001 11Z,14Z,17Z-Eicosatrienoic Acid + 0.0001 13Z-Eicosenoic Acid + 0.0001 13Z-Octadecenoic Acid + 0.0001 13Z,16Z-Docosadienoic Acid + 0.0001 7Z-Octadecenoic Acid + 0.0001 7Z-Tetradecenoic Acid + 0.0001 10Z,13Z,16Z,19Z-Docosatetraenoic Acid + 0.0001 10Z,13Z,16Z-Docosatriynoic Acid + 0.0001 12Z,15Z,18Z,21Z-Tetracosatetraenoic Acid + 0.0001 13Z,16Z,19Z-Docosatrienoic Acid + 0.0001 7Z-Hexadecenoic Acid + 0.0001 8Z,11Z-Eicosadienoic Acid + 0.0001 9Z-Eicosenoic Acid + 0.0001 9Z-Heptadecenoic Acid + 0.0001 11Z-Docosenoic Acid + 0.0001 Heneicosanoic Acid + 0.0001 5Z,8Z,11Z-Eicosatrienoic Acid + 0.0001 Nonadecanoic Acid + 0.0001 5Z-Tetradecenoic Acid + 0.0001 Tricosanoic Acid + 0.0001 Tridecanoic Acid + 0.0001 17Z-Hexacosenoic Acid | extracellular space | - | - | -
Lipoprotein Lipase | HDL (High-Density Lipoprotein) → 20 Cholesterol + 160 Cholesterol Ester + HDL-Remnant (High-Density Lipoprotein) | extracellular space | 3.1.1.34 | LPL | -
Lipoprotein Lipase | LDL (Low-Density Lipoprotein) → 680 Cholesterol + 1515 Cholesterol Ester + LDL-Remnant (Low-Density Lipoprotein) | extracellular space | 3.1.1.34 | LPL | -
HMR_0477 | 0.25 Phosphatidylcholine + 0.25 Phosphatidylethanolamine + 0.5 Bile-Pc-Pool → Phospholipids-Extracellular-Pool | extracellular space | 2.3.1.15 | - | -
HMR_0545 | 0.0008 Adrenoyl Coenzyme A + 0.0001 Arachidoyl Coenzyme A + 0.0544 Arachidonoyl Coenzyme A + 0.27 Palmitoyl Coenzyme A (N-C16:0 Coenzyme A) + 0.0001 Palmitoleyl Coenzyme A + 0.0174 Myristoyl Coenzyme A + 0.0031 Alpha-Linolenoyl Coenzyme A + 0.0048 Gamma-Linolenoyl Coenzyme A + 0.0024 Stearidonoyl Coenzyme A + 0.0091 Dihomo-Gamma-Linolenyl Coenzyme A + 0.0068 Eicosa-5,8,11,14,17-All-Cis-Pentaenoyl Coenzyme A + 0.16 Linoleic Coenzyme A + 0.0053 Docosa-7,10,13,16,19-All-Cis-Pentaenoyl Coenzyme A + 0.0008 (4Z,7Z,10Z,13Z,16Z)-Docosapentaenoyl Coenzyme A + 0.0268 Cervonyl Coenzyme A + 0.118 Stearoyl Coenzyme A (N-C18:0 Coenzyme A) + 0.2632 Octadecenoyl Coenzyme A (N-C18:1 Coenzyme A) + 0.0001 (6Z,9Z)-Octadecadienoyl Coenzyme A + 0.0001 Cis-15-Tetracosenoyl Coenzyme A + 0.0001 Tetracosanoyl Coenzyme A + 0.0001 Hexacosanoyl Coenzyme A + 0.0001 (8Z,11Z,14Z,17Z)-Eicosatetraenoyl Coenzyme A + 0.0001 Tetracosa-6,9,12,15,18-All-Cis-Pentaenoyl Coenzyme A + 0.0001 (9Z,12Z,15Z,18Z,21Z)-Tetracosapentaenoyl Coenzyme A + 0.0001 (9Z,12Z,15Z,18Z)-Tetracosatetraenoyl Coenzyme A + 0.0001 Tetracosa-6,9,12,15,18,21-All-Cis-Hexaenoyl Coenzyme A + 0.0001 Pentadecanoyl Coenzyme A + 0.0001 Heptadecanoyl Coenzyme A + 0.0001 Lauroyl Coenzyme A + 0.0001 Docosanoyl Coenzyme A + 0.0001 (11Z,14Z)-Icosadienoyl Coenzyme A + 0.0001 10Z,13Z,16Z-Docosatrienoyl Coenzyme A + 0.0001 10Z,13Z,16Z,19Z-Docosatetraenoyl Coenzyme A + 0.0001 12Z,15Z,18Z,21Z-Tetracosatetraenoyl Coenzyme A + 0.0001 11Z-Eicosenoyl Coenzyme A + 0.0001 Docosenoyl Coenzyme A + 0.0001 Tridecanoyl Coenzyme A + 0.0001 9E-Tetradecenoyl Coenzyme A + 0.0001 Cis-Myrist-7-Enoyl Coenzyme A + 0.0001 5Z-Tetradecenoyl Coenzyme A + 0.0288 7Z-Hexadecenoyl Coenzyme A + 0.0001 10Z-Heptadecenoyl Coenzyme A + 0.0001 9Z-Heptadecenoyl Coenzyme A + 0.0001 13Z-Octadecenoyl Coenzyme A + 0.0241 11Z-Octadecenoyl Coenzyme A + 0.0001 9E-Octadecenoic Acid + 0.0001 7Z-Octadecenoyl Coenzyme A + 0.0001 Nonadecanoyl Coenzyme A + 0.0001 13Z-Eicosenoyl Coenzyme A + 0.0001 9Z-Eicosenoyl Coenzyme A + 0.0001 8Z,11Z-Eicosadienoyl Coenzyme A + 0.0001 5Z,8Z,11Z-Eicosatrienoyl Coenzyme A + 0.0001 Heneicosanoyl Coenzyme A + 0.0001 11Z-Docosenoyl Coenzyme A + 0.0001 Tricosanoyl Coenzyme A + 0.0001 17Z-Hexacosenoyl Coenzyme A + 0.0001 11Z,14Z,17Z-Eicosatrienoyl Coenzyme A + 0.0001 13Z,16Z,19Z-Docosatrienoyl Coenzyme A + 0.0001 13Z,16Z-Docosadienoyl Coenzyme A → Acyl Coenzyme A-Cl-Pool | cytosol | 4.1.1.65 | - | 1550861
HMR_0546 | 0.0032 Adrenoyl Coenzyme A + 0.0001 Arachidoyl Coenzyme A + 0.0521 Arachidonoyl Coenzyme A + 0.12 Palmitoyl Coenzyme A (N-C16:0 Coenzyme A) + 0.0001 Palmitoleyl Coenzyme A + 0.0024 Myristoyl Coenzyme A + 0.0119 Alpha-Linolenoyl Coenzyme A + 0.003 Gamma-Linolenoyl Coenzyme A + 0.0025 Stearidonoyl Coenzyme A + 0.0023 Dihomo-Gamma-Linolenyl Coenzyme A + 0.0003 Eicosa-5,8,11,14,17-All-Cis-Pentaenoyl Coenzyme A + 0.281 Linoleic Coenzyme A + 0.0018 Docosa-7,10,13,16,19-All-Cis-Pentaenoyl Coenzyme A + 0.0016 (4Z,7Z,10Z,13Z,16Z)-Docosapentaenoyl Coenzyme A + 0.0081 Cervonyl Coenzyme A + 0.0384 Stearoyl Coenzyme A (N-C18:0 Coenzyme A) + 0.4226 Octadecenoyl Coenzyme A (N-C18:1 Coenzyme A) + 0.0001 (6Z,9Z)-Octadecadienoyl Coenzyme A + 0.0001 Cis-15-Tetracosenoyl Coenzyme A + 0.0001 Tetracosanoyl Coenzyme A + 0.0001 Hexacosanoyl Coenzyme A + 0.0001 (8Z,11Z,14Z,17Z)-Eicosatetraenoyl Coenzyme A + 0.0001 Tetracosa-6,9,12,15,18-All-Cis-Pentaenoyl Coenzyme A + 0.0001 (9Z,12Z,15Z,18Z,21Z)-Tetracosapentaenoyl Coenzyme A + 0.0001 (9Z,12Z,15Z,18Z)-Tetracosatetraenoyl Coenzyme A + 0.0001 Tetracosa-6,9,12,15,18,21-All-Cis-Hexaenoyl Coenzyme A + 0.0001 Pentadecanoyl Coenzyme A + 0.0001 Heptadecanoyl Coenzyme A + 0.0001 Lauroyl Coenzyme A + 0.0001 Docosanoyl Coenzyme A + 0.0001 (11Z,14Z)-Icosadienoyl Coenzyme A + 0.0001 10Z,13Z,16Z-Docosatrienoyl Coenzyme A + 0.0001 10Z,13Z,16Z,19Z-Docosatetraenoyl Coenzyme A + 0.0001 12Z,15Z,18Z,21Z-Tetracosatetraenoyl Coenzyme A + 0.0001 11Z-Eicosenoyl Coenzyme A + 0.0001 Docosenoyl Coenzyme A + 0.0001 Tridecanoyl Coenzyme A + 0.0001 9E-Tetradecenoyl Coenzyme A + 0.0001 Cis-Myrist-7-Enoyl Coenzyme A + 0.0001 5Z-Tetradecenoyl Coenzyme A + 0.0229 7Z-Hexadecenoyl Coenzyme A + 0.0001 10Z-Heptadecenoyl Coenzyme A + 0.0001 9Z-Heptadecenoyl Coenzyme A + 0.0001 13Z-Octadecenoyl Coenzyme A + 0.0217 11Z-Octadecenoyl Coenzyme A + 0.0001 9E-Octadecenoic Acid + 0.0001 7Z-Octadecenoyl Coenzyme A + 0.0001 Nonadecanoyl Coenzyme A + 0.0001 13Z-Eicosenoyl Coenzyme A + 0.0001 9Z-Eicosenoyl Coenzyme A + 0.0001 8Z,11Z-Eicosadienoyl Coenzyme A + 0.0001 5Z,8Z,11Z-Eicosatrienoyl Coenzyme A + 0.0001 Heneicosanoyl Coenzyme A + 0.0001 11Z-Docosenoyl Coenzyme A + 0.0001 Tricosanoyl Coenzyme A + 0.0001 17Z-Hexacosenoyl Coenzyme A + 0.0001 11Z,14Z,17Z-Eicosatrienoyl Coenzyme A + 0.0001 13Z,16Z,19Z-Docosatrienoyl Coenzyme A + 0.0001 13Z,16Z-Docosadienoyl Coenzyme A → Acyl Coenzyme A-Ld-Tg2-Pool | cytosol | 3.1.4.4 | - | 16137923
HMR_0547 | 0.0022 Adrenoyl Coenzyme A + 0.0001 Arachidoyl Coenzyme A + 0.0264 Arachidonoyl Coenzyme A + 0.0849 Palmitoyl Coenzyme A (N-C16:0 Coenzyme A) + 0.0001 Palmitoleyl Coenzyme A + 0.003 Myristoyl Coenzyme A + 0.0023 Alpha-Linolenoyl Coenzyme A + 0.0081 Gamma-Linolenoyl Coenzyme A + 0.0026 Stearidonoyl Coenzyme A + 0.0141 Dihomo-Gamma-Linolenyl Coenzyme A + 0.0035 Eicosa-5,8,11,14,17-All-Cis-Pentaenoyl Coenzyme A + 0.278 Linoleic Coenzyme A + 0.0038 Docosa-7,10,13,16,19-All-Cis-Pentaenoyl Coenzyme A + 0.0011 (4Z,7Z,10Z,13Z,16Z)-Docosapentaenoyl Coenzyme A + 0.0221 Cervonyl Coenzyme A + 0.0584 Stearoyl Coenzyme A (N-C18:0 Coenzyme A) + 0.4519 Octadecenoyl Coenzyme A (N-C18:1 Coenzyme A) + 0.0001 (6Z,9Z)-Octadecadienoyl Coenzyme A + 0.0001 Cis-15-Tetracosenoyl Coenzyme A + 0.0001 Tetracosanoyl Coenzyme A + 0.0001 Hexacosanoyl Coenzyme A + 0.0001 (8Z,11Z,14Z,17Z)-Eicosatetraenoyl Coenzyme A + 0.0001 Tetracosa-6,9,12,15,18-All-Cis-Pentaenoyl Coenzyme A + 0.0001 (9Z,12Z,15Z,18Z,21Z)-Tetracosapentaenoyl Coenzyme A + 0.0001 (9Z,12Z,15Z,18Z)-Tetracosatetraenoyl Coenzyme A + 0.0001 Tetracosa-6,9,12,15,18,21-All-Cis-Hexaenoyl Coenzyme A + 0.0001 Pentadecanoyl Coenzyme A + 0.0001 Heptadecanoyl Coenzyme A + 0.0001 Lauroyl Coenzyme A + 0.0001 Docosanoyl Coenzyme A + 0.0001 (11Z,14Z)-Icosadienoyl Coenzyme A + 0.0001 10Z,13Z,16Z-Docosatrienoyl Coenzyme A + 0.0001 10Z,13Z,16Z,19Z-Docosatetraenoyl Coenzyme A + 0.0001 12Z,15Z,18Z,21Z-Tetracosatetraenoyl Coenzyme A + 0.0001 11Z-Eicosenoyl Coenzyme A + 0.0001 Docosenoyl Coenzyme A + 0.0001 Tridecanoyl Coenzyme A + 0.0001 9E-Tetradecenoyl Coenzyme A + 0.0001 Cis-Myrist-7-Enoyl Coenzyme A + 0.0001 5Z-Tetradecenoyl Coenzyme A + 0.014 7Z-Hexadecenoyl Coenzyme A + 0.0001 10Z-Heptadecenoyl Coenzyme A + 0.0001 9Z-Heptadecenoyl Coenzyme A + 0.0001 13Z-Octadecenoyl Coenzyme A + 0.0194 11Z-Octadecenoyl Coenzyme A + 0.0001 9E-Octadecenoic Acid + 0.0001 7Z-Octadecenoyl Coenzyme A + 0.0001 Nonadecanoyl Coenzyme A + 0.0001 13Z-Eicosenoyl Coenzyme A + 0.0001 9Z-Eicosenoyl Coenzyme A + 0.0001 8Z,11Z-Eicosadienoyl Coenzyme A + 0.0001 5Z,8Z,11Z-Eicosatrienoyl Coenzyme A + 0.0001 Heneicosanoyl Coenzyme A + 0.0001 11Z-Docosenoyl Coenzyme A + 0.0001 Tricosanoyl Coenzyme A + 0.0001 17Z-Hexacosenoyl Coenzyme A + 0.0001 11Z,14Z,17Z-Eicosatrienoyl Coenzyme A + 0.0001 13Z,16Z,19Z-Docosatrienoyl Coenzyme A + 0.0001 13Z,16Z-Docosadienoyl Coenzyme A → Acyl Coenzyme A-Ld-Tg3-Pool | cytosol | 3.1.1.4 | - | 16137924
HMR_0548 | 0.0011 Adrenoyl Coenzyme A + 0.0005 Arachidoyl Coenzyme A + 0.0709 Arachidonoyl Coenzyme A + 0.2781 Palmitoyl Coenzyme A (N-C16:0 Coenzyme A) + 0.0005 Palmitoleyl Coenzyme A + 0.0054 Myristoyl Coenzyme A + 0.0047 Alpha-Linolenoyl Coenzyme A + 0.0036 Gamma-Linolenoyl Coenzyme A + 0.0026 Stearidonoyl Coenzyme A + 0.0228 Dihomo-Gamma-Linolenyl Coenzyme A + 0.0109 Eicosa-5,8,11,14,17-All-Cis-Pentaenoyl Coenzyme A + 0.2479 Linoleic Coenzyme A + 0.0056 Docosa-7,10,13,16,19-All-Cis-Pentaenoyl Coenzyme A + 0.0039 (4Z,7Z,10Z,13Z,16Z)-Docosapentaenoyl Coenzyme A + 0.0252 Cervonyl Coenzyme A + 0.1271 Stearoyl Coenzyme A (N-C18:0 Coenzyme A) + 0.1143 Octadecenoyl Coenzyme A (N-C18:1 Coenzyme A) + 0.0005 (6Z,9Z)-Octadecadienoyl Coenzyme A + 0.0005 Cis-15-Tetracosenoyl Coenzyme A + 0.0005 Tetracosanoyl Coenzyme A + 0.0005 Hexacosanoyl Coenzyme A + 0.0178 (8Z,11Z,14Z,17Z)-Eicosatetraenoyl Coenzyme A + 0.0005 Tetracosa-6,9,12,15,18-All-Cis-Pentaenoyl Coenzyme A + 0.0005 (9Z,12Z,15Z,18Z,21Z)-Tetracosapentaenoyl Coenzyme A + 0.0005 (9Z,12Z,15Z,18Z)-Tetracosatetraenoyl Coenzyme A + 0.0005 Tetracosa-6,9,12,15,18,21-All-Cis-Hexaenoyl Coenzyme A + 0.0005 Pentadecanoyl Coenzyme A + 0.0005 Heptadecanoyl Coenzyme A + 0.0005 Lauroyl Coenzyme A + 0.0005 Docosanoyl Coenzyme A + 0.0005 (11Z,14Z)-Icosadienoyl Coenzyme A + 0.0005 10Z,13Z,16Z-Docosatrienoyl Coenzyme A + 0.0005 10Z,13Z,16Z,19Z-Docosatetraenoyl Coenzyme A + 0.0005 12Z,15Z,18Z,21Z-Tetracosatetraenoyl Coenzyme A + 0.0005 11Z-Eicosenoyl Coenzyme A + 0.0005 Docosenoyl Coenzyme A + 0.0005 Tridecanoyl Coenzyme A + 0.0005 9E-Tetradecenoyl Coenzyme A + 0.0005 Cis-Myrist-7-Enoyl Coenzyme A + 0.0005 5Z-Tetradecenoyl Coenzyme A + 0.0105 7Z-Hexadecenoyl Coenzyme A + 0.0005 10Z-Heptadecenoyl Coenzyme A + 0.0005 9Z-Heptadecenoyl Coenzyme A + 0.0005 13Z-Octadecenoyl Coenzyme A + 0.0271 11Z-Octadecenoyl Coenzyme A + 0.0005 9E-Octadecenoic Acid + 0.0005 7Z-Octadecenoyl Coenzyme A + 0.0005 Nonadecanoyl Coenzyme A + 0.0005 13Z-Eicosenoyl Coenzyme A + 0.0005 9Z-Eicosenoyl Coenzyme A + 0.0005 8Z,11Z-Eicosadienoyl Coenzyme A + 0.0005 5Z,8Z,11Z-Eicosatrienoyl Coenzyme A + 0.0005 Heneicosanoyl Coenzyme A + 0.0005 11Z-Docosenoyl Coenzyme A + 0.0005 Tricosanoyl Coenzyme A + 0.0005 17Z-Hexacosenoyl Coenzyme A + 0.0005 11Z,14Z,17Z-Eicosatrienoyl Coenzyme A + 0.0005 13Z,16Z,19Z-Docosatrienoyl Coenzyme A + 0.0005 13Z,16Z-Docosadienoyl Coenzyme A → Acyl Coenzyme A-Ld-Pc-Pool | cytosol | 2.3.1.23 | - | 16137925
HMR_0549 | 0.0007 Adrenoyl Coenzyme A + 0.0005 Arachidoyl Coenzyme A + 0.2125 Arachidonoyl Coenzyme A + 0.1243 Palmitoyl Coenzyme A (N-C16:0 Coenzyme A) + 0.0005 Palmitoleyl Coenzyme A + 0.0319 Myristoyl Coenzyme A + 0.0166 Alpha-Linolenoyl Coenzyme A + 0.0011 Gamma-Linolenoyl Coenzyme A + 0.0025 Stearidonoyl Coenzyme A + 0.0411 Dihomo-Gamma-Linolenyl Coenzyme A + 0.0221 Eicosa-5,8,11,14,17-All-Cis-Pentaenoyl Coenzyme A + 0.1312 Linoleic Coenzyme A + 0.0067 Docosa-7,10,13,16,19-All-Cis-Pentaenoyl Coenzyme A + 0.0052 (4Z,7Z,10Z,13Z,16Z)-Docosapentaenoyl Coenzyme A + 0.0459 Cervonyl Coenzyme A + 0.1983 Stearoyl Coenzyme A (N-C18:0 Coenzyme A) + 0.0619 Octadecenoyl Coenzyme A (N-C18:1 Coenzyme A) + 0.0005 (6Z,9Z)-Octadecadienoyl Coenzyme A + 0.0005 Cis-15-Tetracosenoyl Coenzyme A + 0.0005 Tetracosanoyl Coenzyme A + 0.0005 Hexacosanoyl Coenzyme A + 0.0163 (8Z,11Z,14Z,17Z)-Eicosatetraenoyl Coenzyme A + 0.0005 Tetracosa-6,9,12,15,18-All-Cis-Pentaenoyl Coenzyme A + 0.0005 (9Z,12Z,15Z,18Z,21Z)-Tetracosapentaenoyl Coenzyme A + 0.0005 (9Z,12Z,15Z,18Z)-Tetracosatetraenoyl Coenzyme A + 0.0005 Tetracosa-6,9,12,15,18,21-All-Cis-Hexaenoyl Coenzyme A + 0.0005 Pentadecanoyl Coenzyme A + 0.0005 Heptadecanoyl Coenzyme A + 0.0005 Lauroyl Coenzyme A + 0.0005 Docosanoyl Coenzyme A + 0.0005 (11Z,14Z)-Icosadienoyl Coenzyme A + 0.0005 10Z,13Z,16Z-Docosatrienoyl Coenzyme A + 0.0005 10Z,13Z,16Z,19Z-Docosatetraenoyl Coenzyme A + 0.0005 12Z,15Z,18Z,21Z-Tetracosatetraenoyl Coenzyme A + 0.0005 11Z-Eicosenoyl Coenzyme A + 0.0005 Docosenoyl Coenzyme A + 0.0005 Tridecanoyl Coenzyme A + 0.0005 9E-Tetradecenoyl Coenzyme A + 0.0005 Cis-Myrist-7-Enoyl Coenzyme A + 0.0005 5Z-Tetradecenoyl Coenzyme A + 0.0327 7Z-Hexadecenoyl Coenzyme A + 0.0005 10Z-Heptadecenoyl Coenzyme A + 0.0005 9Z-Heptadecenoyl Coenzyme A + 0.0005 13Z-Octadecenoyl Coenzyme A + 0.0285 11Z-Octadecenoyl Coenzyme A + 0.0005 9E-Octadecenoic Acid + 0.0005 7Z-Octadecenoyl Coenzyme A + 0.0005 Nonadecanoyl Coenzyme A + 0.0005 13Z-Eicosenoyl Coenzyme A + 0.0005 9Z-Eicosenoyl Coenzyme A + 0.0005 8Z,11Z-Eicosadienoyl Coenzyme A + 0.0005 5Z,8Z,11Z-Eicosatrienoyl Coenzyme A + 0.0005 Heneicosanoyl Coenzyme A + 0.0005 11Z-Docosenoyl Coenzyme A + 0.0005 Tricosanoyl Coenzyme A + 0.0005 17Z-Hexacosenoyl Coenzyme A + 0.0005 11Z,14Z,17Z-Eicosatrienoyl Coenzyme A + 0.0005 13Z,16Z,19Z-Docosatrienoyl Coenzyme A + 0.0005 13Z,16Z-Docosadienoyl Coenzyme A → Acyl Coenzyme A-Ld-Pe-Pool | cytosol | 3.1.1.5 | - | 16137926
HMR_0550 | 0.0043 Adrenoyl Coenzyme A + 0.0005 Arachidoyl Coenzyme A + 0.2005 Arachidonoyl Coenzyme A + 0.0337 Palmitoyl Coenzyme A (N-C16:0 Coenzyme A) + 0.0005 Palmitoleyl Coenzyme A + 0.0055 Myristoyl Coenzyme A + 0.0035 Alpha-Linolenoyl Coenzyme A + 0.0011 Gamma-Linolenoyl Coenzyme A + 0.0025 Stearidonoyl Coenzyme A + 0.0089 Dihomo-Gamma-Linolenyl Coenzyme A + 0.0286 Eicosa-5,8,11,14,17-All-Cis-Pentaenoyl Coenzyme A + 0.0177 Linoleic Coenzyme A + 0.0329 Docosa-7,10,13,16,19-All-Cis-Pentaenoyl Coenzyme A + 0.0055 (4Z,7Z,10Z,13Z,16Z)-Docosapentaenoyl Coenzyme A + 0.0931 Cervonyl Coenzyme A + 0.4731 Stearoyl Coenzyme A (N-C18:0 Coenzyme A) + 0.0323 Octadecenoyl Coenzyme A (N-C18:1 Coenzyme A) + 0.0005 (6Z,9Z)-Octadecadienoyl Coenzyme A + 0.0005 Cis-15-Tetracosenoyl Coenzyme A + 0.0005 Tetracosanoyl Coenzyme A + 0.0005 Hexacosanoyl Coenzyme A + 0.0174 (8Z,11Z,14Z,17Z)-Eicosatetraenoyl Coenzyme A + 0.0005 Tetracosa-6,9,12,15,18-All-Cis-Pentaenoyl Coenzyme A + 0.0005 (9Z,12Z,15Z,18Z,21Z)-Tetracosapentaenoyl Coenzyme A + 0.0005 (9Z,12Z,15Z,18Z)-Tetracosatetraenoyl Coenzyme A + 0.0005 Tetracosa-6,9,12,15,18,21-All-Cis-Hexaenoyl Coenzyme A + 0.0005 Pentadecanoyl Coenzyme A + 0.0005 Heptadecanoyl Coenzyme A + 0.0005 Lauroyl Coenzyme A + 0.0005 Docosanoyl Coenzyme A + 0.0005 (11Z,14Z)-Icosadienoyl Coenzyme A + 0.0005 10Z,13Z,16Z-Docosatrienoyl Coenzyme A + 0.0005 10Z,13Z,16Z,19Z-Docosatetraenoyl Coenzyme A + 0.0005 12Z,15Z,18Z,21Z-Tetracosatetraenoyl Coenzyme A + 0.0005 11Z-Eicosenoyl Coenzyme A + 0.0005 Docosenoyl Coenzyme A + 0.0005 Tridecanoyl Coenzyme A + 0.0005 9E-Tetradecenoyl Coenzyme A + 0.0005 Cis-Myrist-7-Enoyl Coenzyme A + 0.0005 5Z-Tetradecenoyl Coenzyme A + 0.0058 7Z-Hexadecenoyl Coenzyme A + 0.0005 10Z-Heptadecenoyl Coenzyme A + 0.0005 9Z-Heptadecenoyl Coenzyme A + 0.0005 13Z-Octadecenoyl Coenzyme A + 0.0131 11Z-Octadecenoyl Coenzyme A + 0.0005 9E-Octadecenoic Acid + 0.0005 7Z-Octadecenoyl Coenzyme A + 0.0005 Nonadecanoyl Coenzyme A + 0.0005 13Z-Eicosenoyl Coenzyme A + 0.0005 9Z-Eicosenoyl Coenzyme A + 0.0005 8Z,11Z-Eicosadienoyl Coenzyme A + 0.0005 5Z,8Z,11Z-Eicosatrienoyl Coenzyme A + 0.0005 Heneicosanoyl Coenzyme A + 0.0005 11Z-Docosenoyl Coenzyme A + 0.0005 Tricosanoyl Coenzyme A + 0.0005 17Z-Hexacosenoyl Coenzyme A + 0.0005 11Z,14Z,17Z-Eicosatrienoyl Coenzyme A + 0.0005 13Z,16Z,19Z-Docosatrienoyl Coenzyme A + 0.0005 13Z,16Z-Docosadienoyl Coenzyme A → Acyl Coenzyme A-Ld-Ps-Pool | cytosol | 2.3.1.43 | - | 16137927

Subsystem: Exchange/demand reaction